Organism: Clostridium beijerinckii (strain ATCC 51743 / NCIMB 8052) (Clostridium acetobutylicum)

Member: Bifunctional protein GlmU, gene glmU (Cbei_0081), UniProt A6LPJ1, EC 2.7.7.23, 2.3.1.157
  alpha-D-glucosamine 1-phosphate + acetyl-CoA = N-acetyl-alpha-D-glucosamine 1-phosphate + CoA + H(+) [RHEA:13725]
  N-acetyl-alpha-D-glucosamine 1-phosphate + UTP + H(+) = UDP-N-acetyl-alpha-D-glucosamine + diphosphate [RHEA:13509]
  Cofactors: Mg(2+)
  Location: Cytoplasm
  Evidence for the pathway: by sequence model

Pathway: LPS lipid A biosynthesis (bacterial outer membrane biogenesis) in Clostridium beijerinckii (strain ATCC 51743 / NCIMB 8052) (Clostridium acetobutylicum).
